# Nr1i3, nuclear receptor subfamily 1, group I, member 3 (Mus musculus)

Lipid-related gene in the LIPID MAPS Proteome Database (LMP001477). Gene ID 12355. UniProt O35627.

Synonyms: AA209988; AI551208; CAR; CAR-beta; Care2; ESTM32; MB67
Alternate names: nuclear receptor subfamily 1 group I member 3; orphan nuclear receptor MB67; constitutive androstane receptor; constitutively transactivates RAREs
Map Location: 1 H3 1 79.21 cM
Function: Binds and transactivates the retinoic acid response elements that control expression of the retinoic acid receptor beta 2 and alcohol dehydrogenase 3 genes. Transactivates both the phenobarbital responsive element module of the human CYP2B6 gene and the CYP3A4 xenobiotic response element (By similarity). {ECO:0000250}.
Ptm: Phosphorylated at Thr-48 by PKC, dephosphorylation of Thr-48 is required for nuclear translocation and activation. {ECO:0000250}.
Similarity: Belongs to the nuclear hormone receptor family. NR1 subfamily. {ECO:0000305}.
Similarity: Contains 1 nuclear receptor DNA-binding domain. {ECO:0000255 PROSITE-ProRule:PRU00407}.
Subcellular Location: Nucleus. Cytoplasm. Cytoplasm, cytoskeleton {ECO:0000250}. Note=Recruited to the cytoplasm by DNAJC7.
Subunit: Heterodimer of NR1I3 and RXR. Interacts with PSMC4. Interacts with ECT2. Directly interacts with DNAJC7; this complex may also include HSP90. {ECO:0000269 PubMed:14573755, ECO:0000269 PubMed:15610733, ECO:0000269 PubMed:17904126, ECO:0000269 PubMed:8603043}.
Tissue Specificity: Predominantly expressed in liver.
Reactome pathways: Generic Transcription Pathway; Nuclear Receptor transcription pathway
GO function: DNA binding (IDA); RNA polymerase II regulatory region sequence-specific DNA binding (IEA); RNA polymerase II transcription regulatory region sequence-specific DNA binding transcription factor activity involved in positive regulation of transcription (IEA); steroid hormone receptor activity (IEA); thyroid hormone receptor activity (IEA); zinc ion binding (IEA)
GO process: negative regulation of transcription, DNA-templated (IDA); regulation of transcription, DNA-templated (IDA)
GO component: cytoplasm (IDA); cytoskeleton (IEA); cytosol (IDA); nucleus (IDA)
Domains: Nuclear hormone receptor, ligand-binding; Nuclear hormone receptor, ligand-binding, core; Steroid hormone receptor; Thyroid hormone receptor; Zinc finger, NHR/GATA-type; Zinc finger, nuclear hormone receptor-type